# References for The Ceramide-forming Channel (Ceramide) Family (TC 1.D.10)

and Colombini M. (2010). Ceramide channels and their role in mitochondria-mediated apoptosis. Biochim Biophys Acta. 1797(6-7):1239-44.
Anishkin, A., S. Sukharev, and M. Colombini. (2006). Searching for the molecular arrangement of transmembrane ceramide channels. Biophys. J. 90: 2414-2426.
Contreras, F.-X., A.-V. Villar, A. Alonso, R.N. Kolesnick, and F.M. Goñi. (2003). Sphingomyelinase activity causes transbilayer lipid translocation in model and cell membranes. J. Biol. Chem. 278: 37169-37174.
Ganesan V. and Colombini M. (2010). Regulation of ceramide channels by Bcl-2 family proteins. FEBS Lett. 584(10):2128-34.
Liu, X., B. Mao, J. Gu, J. Wu, S. Cui, G. Wang, J. Zhao, H. Zhang, and W. Chen. (2022). -a new functional genus with potential probiotic properties? Gut Microbes 13: 1-21.
Shao, C., B. Sun, M. Colombini, and D.L. Devoe. (2011). Rapid microfluidic perfusion enabling kinetic studies of lipid ion channels in a bilayer lipid membrane chip. Ann Biomed Eng 39: 2242-2251.
Siskind, L.J. and M. Colombini. (2000). The lipids C2- and C16-ceramide form large stable channels: implications for apoptosis. J. Biol. Chem. 275: 38640-38644.
Siskind, L.J., L. Feinstein, T. Yu, J.S. Davis, D. Jones, J. Choi, J.E. Zuckerman, W. Tan, R.B. Hill, J.M. Hardwick, and M. Colombini. (2008). Anti-apoptotic Bcl-2 family proteins disassemble ceramide channels. J. Biol. Chem. 283: 6622-6630.
Siskind, L.J., R.N. Kolesnick, and M. Colombini. (2002). Ceramide channels increase the permeability of the mitochondrial outer membrane to small proteins. J. Biol. Chem. 277: 26796-26803.
Siskind, L.J., R.N. Kolesnick, and M. Colombini. (2006). Ceramide forms channels in mitochondrial outer membranes at physiologically relevant concentrations. Mitochondrion 6: 118-125.